L-leucine biosynthesis in Xanthomonas campestris pv. campestris (strain ATCC 33913 / DSM 3586 / NCPPB 528 / LMG 568 / P 25)

Class: Amino-acid biosynthesis

Sub-pathway: L-leucine from 3-methyl-2-oxobutanoate
Step 1 of 4: 2-isopropylmalate synthase, gene leuA (XCC3327), UniProt P58901, EC 2.3.3.13
  3-methyl-2-oxobutanoate + acetyl-CoA + H2O = (2S)-2-isopropylmalate + CoA + H(+) [RHEA:21524]
  Cofactors: Mn(2+)
  Location: Cytoplasm
  Function: Catalyzes the condensation of the acetyl group of acetyl-CoA with 3-methyl-2-oxobutanoate (2-ketoisovalerate) to form 3-carboxy-3-hydroxy-4-methylpentanoate (2-isopropylmalate).
  Evidence for the pathway: by sequence model
Step 2 of 4: 3-isopropylmalate dehydratase large subunit, gene leuC (XCC3331), UniProt P58949, EC 4.2.1.33
  (2R,3S)-3-isopropylmalate = (2S)-2-isopropylmalate [RHEA:32287]
  Cofactors: [4Fe-4S] cluster
  Function: Catalyzes the isomerization between 2-isopropylmalate and 3-isopropylmalate, via the formation of 2-isopropylmaleate.
  Evidence for the pathway: by sequence model
Step 2 of 4: 3-isopropylmalate dehydratase small subunit, gene leuD (XCC3330), UniProt Q8P5K9, EC 4.2.1.33
  (2R,3S)-3-isopropylmalate = (2S)-2-isopropylmalate [RHEA:32287]
  Evidence for the pathway: by sequence model
Step 3 of 4: 3-isopropylmalate dehydrogenase, gene leuB (XCC3328), UniProt Q8P5L1, EC 1.1.1.85
  (2R,3S)-3-isopropylmalate + NAD(+) = 4-methyl-2-oxopentanoate + CO2 + NADH [RHEA:32271]
  Cofactors: Mg(2+), Mn(2+)
  Location: Cytoplasm
  Function: Catalyzes the oxidation of 3-carboxy-2-hydroxy-4-methylpentanoate (3-isopropylmalate) to 3-carboxy-4-methyl-2-oxopentanoate. The product decarboxylates to 4-methyl-2 oxopentanoate.
  Evidence for the pathway: by sequence model
